bisphenol E
Danio rerio, Comparative Toxicogenomics Database, MeSH C000705701

Bisphenol E results in increased activity of protein:
- esr1, esr2a, esr2b (PMID 36195136)

Effects on cell and tissue processes:
- bisphenol E results in increased DNA-binding transcription factor activity, in Liver (PMID 36195136)
- bisphenol E results in increased DNA-binding transcription factor activity, in Heart (PMID 36195136)
- bisphenol E affects embryo development, in Embryo, Nonmammalian (PMID 36805134)
- [bisphenol E affects embryo development] which affects embryonic body morphogenesis, in Embryo, Nonmammalian, Body Regions (PMID 36805134)
- [bisphenol E affects embryo development] which affects heart development, in Embryo, Nonmammalian, Heart (PMID 36805134)
- bisphenol E affects embryonic body morphogenesis, in Embryo, Nonmammalian, Body Regions (PMID 36805134)
- bisphenol E affects heart development, in Embryo, Nonmammalian, Heart (PMID 36805134)
- bisphenol E results in increased positive regulation of intracellular estrogen receptor signaling pathway, in Heart (PMID 36195136)
- bisphenol E results in increased positive regulation of intracellular estrogen receptor signaling pathway, in Liver (PMID 36195136)
